2,2'-bis-(4-hydroxy-3-methybut-2-enyl)-β,β-carotene monoglucoside biosynthesis

Organisms with evidence: Haloarcula japonica, Dietzia sp. CQ4, Corynebacterium glutamicum ATCC 13032
Source: MetaCyc
The source copy stores no step order; order and directions below are inferred from shared metabolites.

Reactions in order:
1. prenyl diphosphate + all-trans-lycopene + H2O => dihydroisopentenyldehydrorhodopin + diphosphate (EC 2.5.1.150; RXN-19167)
   enzyme: lycopene elongase/1,2-hydratase [Haloarcula japonica], encoded by lyeJ (C444_12922)
   enzyme: lycopene elongase [Dietzia sp. CQ4], encoded by lbtBC (A1XI30) + lbtA (A1XI29)
2. dihydroisopentenyldehydrorhodopin + an oxidized unknown electron carrier => isopentenyldehydrorhodopin + a reduced unknown electron carrier (EC 1.3.99.37; RXN-16703)
   enzyme: dihydroisopentenyldehydrorhodopin 3,4-desaturase [Haloarcula japonica], encoded by crtD (C444_12917)
   enzyme: 1-hydroxy-2-isopentenylcarotenoid 3,4-desaturase [Dietzia sp. CQ4], encoded by lbtBC (A1XI30) + lbtA (A1XI29)
3. prenyl diphosphate + isopentenyldehydrorhodopin + H2O => dihydrobisanhydrobacterioruberin + diphosphate (EC 2.5.1.150; RXN-19166)
   enzyme: isopentenyldehydrorhodopin elongase/1,2-hydratase [Haloarcula japonica], encoded by lyeJ (C444_12922)
   enzyme: lycopene elongase [Dietzia sp. CQ4], encoded by lbtBC (A1XI30) + lbtA (A1XI29)
4. dihydrobisanhydrobacterioruberin + an oxidized unknown electron carrier => bisanhydrobacterioruberin + a reduced unknown electron carrier (EC 1.3.99.37; RXN-16704)
   enzyme: 1-hydroxy-2-isopentenylcarotenoid 3,4-desaturase [Dietzia sp. CQ4], encoded by lbtBC (A1XI30) + lbtA (A1XI29)
   enzyme: dihydrobisanhydrobacterioruberin 3,4-desaturase [Haloarcula japonica], encoded by crtD (C444_12917)
5. bisanhydrobacterioruberin => C.p.473 (EC 5.5.1.M11; RXN-19170)
   enzyme: C50 carotenoid β-cyclase [Dietzia sp. CQ4], encoded by lbtBC (A1XI30) + lbtA (A1XI29)
6. C.p.473 => 2,2'-bis-(4-hydroxy-3-methybut-2-enyl)-β,β-carotene (EC 5.5.1.M11; RXN-19172)
   enzyme: C50 carotenoid β-cyclase [Dietzia sp. CQ4], encoded by lbtBC (A1XI30) + lbtA (A1XI29)
7. UDP-α-D-glucose + 2,2'-bis-(4-hydroxy-3-methybut-2-enyl)-β,β-carotene => 2,2'-bis-(4-hydroxy-3-methybut-2-enyl)-β,β-carotene monoglucoside + UDP + H+ (EC 2.4.1.M35; RXN-19173)
   enzyme: C.p.450 glucosyltransferase [Dietzia sp. CQ4], encoded by crtX (A1XI31)
   enzyme: C.p.450 glucosyltransferase [Corynebacterium glutamicum], encoded by crtX (Q8NSN7)

Genes (5): lyeJ, lbtBC, lbtA, crtD, crtX

Identifier: PWY-7945
Synonyms: 2,2'-bis-(4-hydroxy-3-methybut-2-enyl)-β; β-carotene monoglucoside biosynthesis; C.p.450 monoglucoside biosynthesis
Pathway class: C50 Carotenoid Biosynthesis
Expected taxonomic range: Actinobacteria; Archaea
